Proposed pathway of cytosolic jadomycin-induced ROS and their metabolism within MCF7 breast cancer cells
Jadomycin breast cancer cytotoxicity is mediated by a copper-dependent, reactive oxygen species–inducing mechanism. Steven R Hall, et al. Pharmacol Res Perspect. 2015 Mar;3(2):e00110. PMC4324684, F9

Proposed pathway of cytosolic jadomycin-induced ROS and their metabolism within MCF7 breast cancer cells. Jadomycin-mediated ROS generation and cytotoxicity is enhanced by CuSO4 and blocked by the Cu(II)-chelating agent d-Pen, indicating intracellular ROS are being induced through a nonenzymatic reaction between jadomycins and intracellular Cu(II). The ability of DDC to enhance jadomycin cytotoxicity implicates cytosolic superoxide as a primary mediator of jadomycin cytotoxicity. Furthermore, it indicates SOD1 conversion of superoxide to H2O2 is an important step in the neutralization of jadomycin-induced ROS. The abilities of the GST inhibitor EA and TrxR inhibitor auranofin to enhance and the glutathione precursor NAC to inhibit jadomycin-mediated ROS generation and cytotoxicity indicates that H2O2 is also a mediator of jadomycin cytotoxicity, and that the subsequent conversion of H2O2 to H2O by the GST/GPx and Trx/Prx antioxidant pathways are important for jadomycin detoxification. Lack of an effect by the catalase inhibitor 3-AT suggests this antioxidant pathway is not vital in the cellular metabolism of jadomycin-induced ROS. Italicized compounds represent inhibitors (−) or promoters (+) used with arrows depicting where they exert their effects within the ROS metabolism pathway. Species in bold represent ROS. Oxidized species are labeled with (ox.).

Text mining of the figure suggests these Homo sapiens genes: DDC, SOD1, PRX
Text mining of the figure suggests these Mus musculus genes: Cul1, Ddc, Sod1, Prx, H20
